# ARID3A (AT-rich interaction domain 3A)

Organism: Homo sapiens
Source: CollecTRI
Content: signed transcription factor to target gene interactions collected from curated and text-mined resources

Activated targets (2):
- CDKN1A (cyclin dependent kinase inhibitor 1A): ExTRI, NTNU curated; PMID 22172947
- PML (PML nuclear body scaffold): TRRUST; PMID 22010578

Targets with no sign in the literature, counted as activated by default (5):
- CDC6 (cell division cycle 6): TRRUST; PMID 23659165
- CDK1 (cyclin dependent kinase 1): TRRUST; PMID 23659165
- CR2 (complement C3d receptor 2): TRRUST; PMID 19487031
- E2F1 (E2F transcription factor 1): TRRUST; PMID 23659165
- RBL1 (RB transcriptional corepressor like 1): TRRUST; PMID 23659165
